MNXR117211: reaction in the MetaNetX namespace

Reaction: an alkane + 5alpha-cholesta-7,24-dien-3beta-ol = 4alpha-methyl-5alpha-cholesta-7,24-dien-3beta-ol + a demethylated methyl acceptor
Not balanced or not checked.
Compounds:
- an alkane (MNXM730253; chebi:18310), CH3*, charge 0, SMILES [*]C
- 5alpha-cholesta-7,24-dien-3beta-ol (MNXM730468; chebi:16290), C27H44O, charge 0, SMILES CC(C)=CCC[C@@H](C)[C@H]1CC[C@H]2C3=CC[C@H]4C[C@@H](O)CC[C@]4(C)[C@H]3CC[C@]12C
- 4alpha-methyl-5alpha-cholesta-7,24-dien-3beta-ol (MNXM8154; metacycM:CPD-12860), C28H46O, charge 0, SMILES CC(C)=CCC[C@@H](C)[C@H]1CC[C@H]2C3=CC[C@H]4[C@H](C)[C@@H](O)CC[C@]4(C)[C@H]3CC[C@]12C
- a demethylated methyl acceptor (MNXM96057; metacycM:Demethylated-methyl-acceptors), H4*, charge 0, SMILES [H][*]([H])([H])[H]
EC numbers: 2.1.1

The same reaction in each source database:
- MetaCyc RXN-11886: 4alpha-methyl-5alpha-cholesta-7,24-dien-3beta-ol + a demethylated methyl acceptor = 5alpha-cholesta-7,24-dien-3beta-ol + a methylated methyl acceptor
